Seeing through VEGF: Innate and adaptive immunity in pathologic angiogenesis in the eye
Seeing through VEGF: Innate and adaptive immunity in pathologic angiogenesis in the eye. Abdoulaye Sene, et al. Trends Mol Med. ;21(1):43-51. PMC4282831, F3

Depending on their activation state, macrophages/microglia can differentially modulate endothelial cell growth. M1 macrophages are anti-angiogenic, whereas M2 macrophages promote angiogenesis. The effect of macrophages on endothelial cells can be contact-dependent or through secretion of angiogenic factors. Complement factor B (cfB), a component of the alternative complement pathway, in combination with the complement inhibitor (CD55), selectively inhibits pathological neovessel formation. In hypoxic conditions, CD55 is downregulated in endothelial cells therefore allowing the specific targeting of neovessels by cfB. Complement components can also modulate macrophage activation. Complement components C3 and C5 polarize macrophages to an M1 anti-angiogenic phenotype. Activation of microglial cells upon exposure to ischemia induces the secretion of IL-1β and subsequent production of Semaphorin-3a (Sema-3A) by retinal neurons. Sema-3A induces degeneration of the retinal vasculature. The adaptive immunity may promote angiogenesis through autoantibodies or secretion of IL-17 by T cells. Ocular angiogenesis can be further regulated through the remodeling of the extracellular matrix (ECM). Activation of ECM-stimulated pathways through neuropilin-1 (NRP1) signaling also promotes angiogenesis in the eye.

Possible Homo sapiens genes, matched automatically to the figure's text: C3, IL1B, CFB, C5, SEMA3A, CD55, NRP1
